Kcnd1: innate immunity interactions
Curated in InnateDB. Organism: Mus musculus.

Il16 interacts with Kcnd1 (physical association). two hybrid array, PMID 10479680; two hybrid, PMID 10479680